nicotinate D-ribonucleotide(2-) (Homo sapiens): relations recorded in HumanCyc
The pairs below are inferred automatically from reactions and complexes. Any citations are for those, not for the pair itself.

nicotinate D-ribonucleotide(2-) is produced from nicotinate.